Apoa2, apolipoprotein A-II (Rattus norvegicus)

Lipid-related gene in the LIPID MAPS Proteome Database (LMP012539). Gene ID 25649. UniProt P04638.

Synonyms: APOAII; Apo-AII; ApoA-II;
Alternate names: apolipoprotein A-II; apolipoprotein A2;
Map Location: 13q24
Summary: may play a role in lipid metabolism and transport [RGD, Feb 2006]
Function: May stabilize HDL (high density lipoprotein) structure by its association with lipids, and affect the HDL metabolism.
Ptm: Phosphorylation sites are present in the extracellular medium
Similarity: Belongs to the apolipoprotein A2 family
Subcellular Location: Secreted.
Subunit: Monomer. Interacts with APOA1BP and NDRG1 (By similarity)
Tissue Specificity: Plasma.
KEGG pathways: PPAR signaling pathway
Reactome pathways: Chylomicron-mediated lipid transport; Disease; Diseases associated with visual transduction; Fatty acid, triacylglycerol, and ketone body metabolism; Lipid digestion, mobilization, and transport; Lipoprotein metabolism; Metabolism; Metabolism of lipids and lipoproteins; PPARA activates gene expression; Regulation of lipid metabolism by Peroxisome proliferator-activated receptor alpha (PPARalpha); Retinoid metabolism and transport; Signal Transduction; Visual phototransduction
GO function: cholesterol binding (IEA); cholesterol transporter activity (IDA); high-density lipoprotein particle binding (IEA); lipase inhibitor activity (IEA); phosphatidylcholine binding (IEA); phosphatidylcholine-sterol O-acyltransferase activator activity (IEA); protein heterodimerization activity (ISS)
GO process: acute inflammatory response (IEP); cholesterol efflux (IEA); cholesterol homeostasis (IEA); cholesterol metabolic process (IEA); cholesterol transport (IDA); diacylglycerol catabolic process (IEA); high-density lipoprotein particle assembly (IEA); high-density lipoprotein particle clearance (IEA); high-density lipoprotein particle remodeling (IEA); lipoprotein metabolic process (IEA); low-density lipoprotein particle remodeling (IEA); negative regulation of cholesterol import (IEA); negative regulation of cholesterol transporter activity (IEA); negative regulation of cytokine secretion involved in immune response (IEA); negative regulation of lipase activity (IEA); negative regulation of lipid catabolic process (IEA); negative regulation of very-low-density lipoprotein particle remodeling (IEA); organ regeneration (IDA); peptidyl-methionine modification (IEA); phosphatidylcholine biosynthetic process (IEA); phospholipid catabolic process (IEA); phospholipid efflux (IEA); positive regulation of cholesterol esterification (IEA); positive regulation of interleukin-8 biosynthetic process (ISS); positive regulation of lipid catabolic process (IEA); protein folding (IEA); protein oxidation (IEA); regulation of intestinal cholesterol absorption (IEA); regulation of protein stability (IEA); response to drug (IEP); response to estrogen (IEP); response to glucocorticoid (IEP); response to glucose (IEA); reverse cholesterol transport (IEA); triglyceride-rich lipoprotein particle remodeling (IEA)
GO component: blood microparticle (IEA); chylomicron (IEA); extracellular vesicular exosome (IEA); spherical high-density lipoprotein particle (IEA); very-low-density lipoprotein particle (IEA)
Domains: Apolipoprotein A-II (ApoA-II)